Metabolic adaptations of cells at the vascular-immune interface during atherosclerosis
Metabolic adaptations of cells at the vascular-immune interface during atherosclerosis. F. Bonacina, et al. Mol Aspects Med. 2021 Feb;77:100918-100918. PMC7534736, F1

In blood vessels characterized by high shear stress and laminar flow, ECs utilise a glycolytic metabolism that not only provides energy (ATP), but fuels collateral pathway as the HBP and PPP, required for efficient protein glycosylation, glycocalix maintenance, and antioxidant activities. In addition, conversion of pyruvate to lactate, which occur under low oxygen conditions, is a stimulus for EC sprouting for new vessel formation, while acetylCoA derived both from pyruvate or exogenous fatty acids oxidation is not only consumed in TCA cycle but partecipates to epigenetic remodeling and nucleotide synthesis. Physiologically also eNOS regulates vascular tone by converting L-arginine to NO. However, when blood flow is disturbed, glycolytic flux is reduced and endothelial barrier integrity is compromised, thus resulting in increased lipid deposition. These events contribute to EC dysfunction and lead to increased inflammation, oxidative stress and reduced NO production.
